SynGO synapse annotation of Cdh6
Organism: Mus musculus
Type: Gene Ontology causal activity model
Rationale: Fig.4: "Cadherin-9 Mediates Trans-cellular Adhesion via Cadherins-6 and -10" Cell aggregation assay: -"To determine whether cadherin-9 can bind in trans to other cadherins expressed in the hippocampus, we conducted cell aggregation assays (Takeichi and Nakagawa, 2001)."..."we identified four heterophilic cadherin pairs; cadherins-6/9, -9/10, -10/6, and -8/11 (Figures S4C and S4D)." - "We then expressed Cdh9-smFPFLAG in one set of CHO cells to simulate CA3 neurons and plated them with a second set of CHO cells expressing Cdh6-smFPHA, Cdh10-smFPMYC, or Cdh6-smFPHA and Cdh10-smFPMYC (Figure 4C) to simulate CA1 neurons. Immunostaining shows that cadherins localize at the interaction interfaces in all combinations tested (Figures 4C and S4E)." - "All cadherins tested were enriched in the synaptosome fraction relative to lysates by P14 (Figures 4E). " - "We co-cultured neurons expressing Cdh9-smFPFLAG with neurons expressing Cdh6-smFPHA, Cdh10-smFPMYC, or both Cdh6-smFPHA and Cdh10-smFPMYC and immunostained for epitope tags and the synaptic markers vGLUT1 and PSD95. We observed co-localization of every pairwise combination of cadherins at synapses (Figures 4G-4I). "..."all three cadherins simultaneously co-localize at synaptic sites marked by juxtaposed vGLUT and PSD95 puncta (Figure 4J)." In Fig.2 and 5 the in situ consequence of the adhesion activity for the Cadherin-6/9/10 is shown via effects on spine morphology and LTP (not annotated).. Experimental description: - Overexpression constructs: Cdh6 (mouse), Cdh9 (presumed mouse), Cdh10 (mouse)

Annotated activities:
1. activity of Cdh6 [cell-based assay, confocal microscopy, direct assay, over expression analysis: PMID 28957665]
   part of: synaptic membrane adhesion (occurs in glutamatergic synapse (part of hippocampal formation)) [PMID 28957665]

Gene products: Cdh6